Relations of Homo sapiens PDK2 in PhosphoSitePlus, through Pathway Commons

PDK2 changes the state of PDHA1 [PMID 7499431, 7782287, 8798399, 9405293, 11092882, 11485553 and 129 more]; PDHA2 [PMID 7499431, 8798399, 9405293, 11485553, 11486000, 15491150 and 67 more].
PDK2 controls phosphorylation of PDHA1 [PMID 7782287, 11092882, 11485553, 11486000, 15302935, 16436377 and 122 more]; PDHA2 [PMID 16436377, 17494752, 18088087, 18212344, 18220336, 18669648 and 58 more].